Ortholog: receptor-type tyrosine-protein phosphatase zeta
KEGG ortholog K08114
Symbol: PTPRZ
EC: 3.1.3.48

[Pathways]
  IgSF CAM signaling (map04517)
  Epithelial cell signaling in Helicobacter pylori infection (map05120)

[Functional classification]
  KEGG Orthology (KO) > Brite Hierarchies > Protein families: metabolism > Protein phosphatases and associated proteins
  KEGG Orthology (KO) > Brite Hierarchies > Protein families: signaling and cellular processes > Proteoglycans
  Enzymes > 3. Hydrolases > 3.1  Acting on ester bonds > 3.1.3  Phosphoric-monoester hydrolases > 3.1.3.48  protein-tyrosine-phosphatase
  Protein phosphatases and associated proteins > Protein tyrosine phosphatases (PTPs) > Class I PTPs (Classical) > Receptor PTPs
  Proteoglycans > Cell surface proteoglycans > Others

[Genes in model organisms]
  Homo sapiens (human): PTPRZ1
  Mus musculus (house mouse): Ptprz1
  Rattus norvegicus (rat): Ptprz1
  Danio rerio (zebrafish): ptprz1a, ptprz1b

[Cross-references]
  GO: 0005001

[References]
  Krueger NX and Saito H. A human transmembrane protein-tyrosine-phosphatase, PTP zeta, is expressed in brain and has an N-terminal receptor domain homologous to carbonic anhydrases. Proc Natl Acad Sci U S A 89:7417-21 (1992) PMID:1323835
  Harroch S et al. A critical role for the protein tyrosine phosphatase receptor type Z in functional recovery from demyelinating lesions. Nat Genet 32:411-4 (2002) PMID:12355066
